Organism: Staphylococcus aureus (strain Mu50 / ATCC 700699)

Sub-pathway: 5-phospho-alpha-D-ribose 1-diphosphate from D-ribose 5-phosphate (route I)
Step 1 of 1: Ribose-phosphate pyrophosphokinase, gene prs (SAV0500), UniProt P65236, EC 2.7.6.1
  D-ribose 5-phosphate + ATP = 5-phospho-alpha-D-ribose 1-diphosphate + AMP + H(+) [RHEA:15609]
  Cofactors: Mg(2+)
  Location: Cytoplasm
  Function: Involved in the biosynthesis of the central metabolite phospho-alpha-D-ribosyl-1-pyrophosphate (PRPP) via the transfer of pyrophosphoryl group from ATP to 1-hydroxyl of ribose-5-phosphate (Rib-5-P).
  Evidence for the pathway: by sequence model

Pathway: 5-phospho-alpha-D-ribose 1-diphosphate biosynthesis (metabolic intermediate biosynthesis) in Staphylococcus aureus (strain Mu50 / ATCC 700699).
